Reaction: senecionine N-oxide + NADP(+) + H2O = H(+) + senecionine + O2 + NADPH
Mass and charge balanced.
Compounds:
- senecionine N-oxide (MNXM1108194; metacycM:CPD-8987), C18H26NO6, charge 1, SMILES C/C=C1/C[C@@H](C)[C@@](C)(O)C(=O)OCC2=CC[N+]3(O)CC[C@@H](OC1=O)C23
- NADP(+) (MNXM5; chebi:58349), C21H25N7O17P3, charge -3, SMILES NC(=O)C1=CC=C[N+]([C@@H]2O[C@H](COP(=O)([O-])OP(=O)([O-])OC[C@H]3O[C@@H](N4C=NC5=C4N=CN=C5N)[C@H](OP(=O)([O-])[O-])[C@@H]3O)[C@@H](O)[C@H]2O)=C1
- H2O (WATER; mnx:WATER), H2O, charge 0, SMILES [H]O[H]
- H(+) (MNXM1; mnx:PROTON), H, charge 1, SMILES [H+]
- senecionine (MNXM3358; chebi:77617), C18H26NO5, charge 1, SMILES C/C=C1/C[C@@H](C)[C@@](C)(O)C(=O)OCC2=CC[NH+]3CC[C@@H](OC1=O)[C@@H]23
- O2 (MNXM735438; chebi:15379), O2, charge 0, SMILES O=O
- NADPH (MNXM738702; chebi:57783), C21H26N7O17P3, charge -4, SMILES NC(=O)C1=CN([C@@H]2O[C@H](COP(=O)([O-])OP(=O)([O-])OC[C@H]3O[C@@H](N4C=NC5=C4N=CN=C5N)[C@H](OP(=O)([O-])[O-])[C@@H]3O)[C@@H](O)[C@H]2O)C=CC1

The same reaction in each source database:
- MetaCyc: senecionine + NADPH + dioxygen + 2 H+ => senecionine N-oxide + NADP+ + H2O

Names: senecionine N-oxygenase
EC numbers: 1.14.13.101 (senecionine N-oxygenase)
Source identifiers: MetaCyc 1.14.13.101-RXN
MetaNetX MNXR192214
